# acetyl-CoA:8-methylthio-2-oxooctanoate C-acetyltransferase (thioester-hydrolysing, carboxymethyl-forming)
KEGG reaction R08640

[Equation]
2-Oxo-8-methylthiooctanoic acid + Acetyl-CoA + H2O <=> 2-(6'-Methylthio)hexylmalic acid + CoA

[Compounds]
* H2O (C00001, H2O)
* CoA (C00010, C21H36N7O16P3S)
* Acetyl-CoA (C00024, C23H38N7O17P3S)
* 2-Oxo-8-methylthiooctanoic acid (C17224, C9H16O3S)
* 2-(6'-Methylthio)hexylmalic acid (C17226, C11H20O5S)

[Substrate-product pairs]
* CoA / Acetyl-CoA (RC00004)
* 2-Oxo-8-methylthiooctanoic acid / 2-(6'-Methylthio)hexylmalic acid (RC00067)

[Pathways]
* Glucosinolate biosynthesis (map00966)
* 2-Oxocarboxylic acid metabolism (map01210)

[Enzymes]
* methylthioalkylmalate synthase (EC 2.3.3.17)

[Orthologs]
* methylthioalkylmalate synthase 3 (MAM3, IMS2, K15742): Arabidopsis IMS2
